A biochemical reaction

Equation
3-(2-Hydroxyphenyl)propanoate + Oxygen + NADH + H+ <=> 3-(2,3-Dihydroxyphenyl)propanoate + NAD+ + H2O

Compounds
* H2O (C00001, H2O)
* NAD+ (C00003, C21H28N7O14P2)
* NADH (C00004, C21H29N7O14P2)
* Oxygen (C00007, O2)
* H+ (C00080, H)
* 3-(2-Hydroxyphenyl)propanoate (C01198, C9H10O3)
* 3-(2,3-Dihydroxyphenyl)propanoate (C04044, C9H10O4)

Substrate-product pairs
* NAD+ / NADH (RC00001)
* 3-(2-Hydroxyphenyl)propanoate / 3-(2,3-Dihydroxyphenyl)propanoate (RC00046)

Pathways
* Phenylalanine metabolism (map00360)
* Metabolic pathways (map01100)
* Microbial metabolism in diverse environments (map01120)

This reaction is 3-(2-hydroxyphenyl)propanoate,NADH2:oxygen oxidoreductase(3-hydroxylating).
KEGG reaction R03369

Enzymes
* melilotate 3-monooxygenase (EC 1.14.13.4)

Cross-references
* RHEA: 17672
